Type: synthetic organic

Targets:
A1 receptor [ADORA1] (antagonist; pKi 6.1; human; PMID 30869893)
A2A receptor [ADORA2A] (antagonist; pKi 5.9; human; PMID 30869893)
A3 receptor [ADORA3] (antagonist, selective; pKi 8.0; human; PMID 30869893)

Ligand: LUF7602